Relations of Homo sapiens leukotriene A4(1-) in Recon X, through Pathway Commons
The pairs below are inferred automatically from reactions and complexes. Any citations are for those, not for the pair itself.

leukotriene A4(1-) is produced from 5(S)-HPETE(1-) [PMID 11160764].
leukotriene A4(1-) is used to produce leukotriene B4(1-) [PMID 7918238]; leukotriene C4(2-) [PMID 11160764].
leukotriene A4(1-) reacts with glutathionate(1-) [PMID 11160764].